MNXR204967: reaction in the MetaNetX namespace

Reaction: H(+) + glycine + L-glutamate = Glycyl-Glutamate + H2O
Mass and charge balanced.

The same reaction in each source database:
- VMH GLYGLU1c: Water + Glycyl-L-glutamate => L-glutamate + Glycine
